WP4904 (SBML model, repository wikipathways/SARS-CoV-2-WikiPathways)
Converted automatically from a diagram. The converter did not recognize some arrows, so a reaction below may stand for an inhibition or another kind of link.

A recent GWAS study was tweeted (https://twitter.com/BrentRichards19/status/1251550109931888643) showing a intronic SNP in LDLRAD4 as relevant. This pathway will summarize what is known of the biological role of this gene and its proteins.
[LINE:id6cc9fb0d] Invalid interaction type. [LINE:id71ecd0f3] Invalid interaction type. [LINE:idef60a322] Invalid interaction type. [LINE:idfdf4dec2] Invalid interaction type. [LINE:id694a53fa] Invalid interaction type. [LINE:id6fa109c9] Invalid interaction type. [TBAR:id61a8eeaa] Invalid interaction type "TBAR" as an output from reaction. [-:-] Miriam data (PUBMED: 28888937) for id6cc9fb0d already exists. Ignoring...

Compartments: comp_0 (size 1); default (size 1)

Species
- blood
pressure: symbol species_0; in default; initial 0
- hsa-miR-20a-5p: symbol species_1; in default; initial 0
- ea922: symbol species_2; in default; initial 0
- neurodevelopmental
disorders: symbol species_3; in default; initial 0
- SMAD2: symbol species_4; in comp_0; initial 0; Ensembl ENSG00000175387
- TGFBR1: symbol species_5; in comp_0; initial 0; Ensembl ENSG00000106799
- LDLRAD4 [default]: symbol species_6; initial 0; Ensembl ENSG00000168675. Also known as C18ORF1
- TGF-B signaling
pathway: symbol species_7; in comp_0; initial 0
- LDLRAD4-AS1: symbol species_8; in default; initial 0; Ensembl ENSG00000267690. lncRNA
- TGFBR2: symbol species_9; in comp_0; initial 0; Ensembl ENSG00000163513
- e3254: symbol species_10; in comp_0; initial 0
- NEDD4 [default]: symbol species_11; initial 0; Ensembl ENSG00000069869
- NEDD4 [default]: symbol species_12; initial 0; Ensembl ENSG00000069869
- ATG16L1: symbol species_13; in default; initial 0; Ensembl ENSG00000085978
- Ebola Virus
Pathway on Host: symbol species_14; in default; initial 0
- LDLRAD4 [default]: symbol species_15; initial 0; Ensembl ENSG00000168675. Also known as C18ORF1
- df78d: symbol species_16; in comp_0; initial 0
- PMEPA1: symbol species_17; in default; initial 0; Ensembl ENSG00000124225. Also known as TMEPAI
- autophagosome
formation: symbol species_18; in default; initial 0
- b0004: symbol species_19; in default; initial 0
- LDLRAD4 [default]: symbol species_20; initial 0; Ensembl ENSG00000168675. Also known as C18ORF1

Reactions
1. id6fa109c9: neurodevelopmental
disorders <=> LDLRAD4 [default] (species_15)
   PMID 31602316
2. ide33a2255 (biochemical reaction): e3254 => df78d
   complete inhibitor: b0004
   PMID 29945215, PMID 24627487, PMID 24438557
3. idfdf4dec2: LDLRAD4 [default] (species_15) <=> hsa-miR-20a-5p
   PMID 31819986
4. id3b8d16d5: hsa-miR-20a-5p => ATG16L1
   PMID 26165754
5. id4fe61d16 (biochemical reaction): NEDD4 [default] (species_11) => NEDD4 [default] (species_12)
6. id6cc9fb0d: LDLRAD4 [default] (species_15) <=> NEDD4 [default] (species_11) + TGF-B signaling
pathway
   PMID 28888937
7. id694a53fa: autophagosome
formation <=> ATG16L1
   PMID 26165754
8. idf54d419 (biochemical reaction): LDLRAD4 [default] (species_15) => LDLRAD4 [default] (species_6)
9. idfb4f20fd: LDLRAD4-AS1 => LDLRAD4 [default] (species_15)
   PMID 32111819
10. id7947a72f (biochemical reaction): LDLRAD4 [default] (species_15) => LDLRAD4 [default] (species_20)
11. idef60a322: blood
pressure <=> LDLRAD4 [default] (species_15)
   PMID 19430479
   Association based on rs8096897 being linked to systolic blood pressure
12. id71ecd0f3: NEDD4 [default] (species_11) <=> Ebola Virus
Pathway on Host